Pathway: heme O biosynthesis
Organism: Prochlorococcus marinus (strain NATL2A)

Class: Porphyrin-containing compound metabolism

Sub-pathway: heme O from protoheme
Step 1 of 1: Protoheme IX farnesyltransferase, gene ctaB (PMN2A_1779), UniProt Q46GX1, EC 2.5.1.141
  heme b + (2E,6E)-farnesyl diphosphate + H2O = Fe(II)-heme o + diphosphate [RHEA:28070]
  Location: Cell inner membrane; Multi-pass membrane protein
  Function: Converts heme B (protoheme IX) to heme O by substitution of the vinyl group on carbon 2 of heme B porphyrin ring with a hydroxyethyl farnesyl side group.
  Evidence for the pathway: by sequence model
